Organism: Narcissus pseudonarcissus (Daffodil)

Sub-pathway: trans-4-coumarate from trans-cinnamate
Step 1 of 1: Trans-cinnamate 4-monooxygenase, gene C4H, UniProt A0A2H5AIX7, EC 1.14.14.91
  (E)-cinnamate + reduced [NADPH--hemoprotein reductase] + O2 = (E)-4-coumarate + oxidized [NADPH--hemoprotein reductase] + H2O + H(+) [RHEA:10608]
  Cofactors: heme
  Location: Membrane; Single-pass membrane protein
  Function: Catalyzes the first oxidative step of the phenylpropanoid pathway in higher plants by transforming trans-cinnamate into p-coumarate (By similarity). The compounds formed by this pathway are essential components for lignification, pollination, and defense against ultraviolet light, predators and pathogens (By similarity). Trans-4-coumarate is a precursor to all amaryllidaceae alkaloids such as galanthamine, lycorine and haemanthamine, and including haemanthamine- and crinamine-type alkaloids, promising anticancer agents (Probable).
  Evidence for the pathway: curator inference

Pathway: trans-4-coumarate biosynthesis (phenylpropanoid metabolism) in Narcissus pseudonarcissus (Daffodil).
